Organism: Mus musculus

Receptors in cell-cell communication lists:
1. Bst1 (ADP-ribosyl cyclase/cyclic ADP-ribose hydrolase 2): listed by ConnectomeDB2025; inferred from the human pair; PMID 24413464
2. Cd36 (Platelet glycoprotein 4): listed by ConnectomeDB2025; inferred from the human pair; PMID 36178190

Ligand: Scrg1
Protein name: Scrapie-responsive protein 1